EC 3.5.4.9: methenyltetrahydrofolate cyclohydrolase (BRENDA) (part 2 of 3)
Reaction: 5,10-methenyltetrahydrofolate + H2O = 10-formyltetrahydrofolate

KM:
- kinetics; Rattus norvegicus [Baggott 2003]
- the His-tag does not alter the activity and kinetics of the enzymes; Homo sapiens [Pawelek 2000]
- the overall forward reaction from mythylene- to formyltetrahydrofolate shows a hydride transfer kinetic isotope effect, whereas the the overall reverse reaction does not; Homo sapiens [Christensen 2008]
- 0.0045 mM for 5,10-methenyltetrahydrofolate (pH 7.6, 30°C, mutant enzyme G122D); Escherichia coli [Sah 2015]
- 0.009 mM for 10-formyltetrahydrofolate (pH 7.0, 23°C); Rattus norvegicus [Baggott 2003]
- 0.009 mM for 5,10-methenyltetrahydrofolate (pH 7.0, 23°C); Rattus norvegicus [Baggott 2003]
- 0.015 mM for 5,10-methenyltetrahydrofolate (pH 7.6, 30°C, mutant enzyme D121A); Escherichia coli [Sah 2015]
- 0.016 mM for 10-formyltetrahydrofolate (reverse reaction, recombinant mutant S197D, substrate 10-formyltetrahydrofolate); Homo sapiens [Pawelek 2000]
- 0.0164 mM for (6R,S)-methenyltetrahydrofolate; Homo sapiens [Pelletier 1994]
- 0.018 mM for 10-formyltetrahydrofolate (reverse reaction, recombinant mutant R173K, substrate 10-formyltetrahydrofolate); Homo sapiens [Pawelek 2000]
- 0.019 mM for methenyltetrahydrofolate (forward reaction, recombinant mutant S197D); Homo sapiens [Pawelek 2000]
- 0.02 mM for 10-formyltetrahydrofolate (reverse reaction, recombinant mutant S197T, substrate 10-formyltetrahydrofolate); Homo sapiens [Pawelek 2000]
- 0.021 mM for methenyltetrahydrofolate (forward reaction, recombinant mutant R173A and R173K); Homo sapiens [Pawelek 2000]
- 0.024 mM for 10-formyltetrahydrofolate (reverse reaction, recombinant mutant R173A, substrate 10-formyltetrahydrofolate); Homo sapiens [Pawelek 2000]
- 0.025 mM for methenyltetrahydrofolate (forward reaction, recombinant mutant S197T); Homo sapiens [Pawelek 2000]
- 0.025 mM for methenyltetrahydrofolate (forward reaction, recombinant wild-type enzyme); Homo sapiens [Pawelek 2000]
- 0.026 mM for 10-formyltetrahydrofolate (reverse reaction, recombinant wild-type enzyme, substrate 10-formyltetrahydrofolate); Homo sapiens [Pawelek 2000]
- 0.026 mM for 5,10-methenyltetrahydrofolate (at pH 7.9 and 22°C); Pseudomonas aeruginosa [Eadsforth 2012b]
- 0.026 mM for 5,10-methenyltetrahydrofolate (pH 7.6, 30°C, wild-type enzyme); Escherichia coli [Sah 2015]
- 0.026 mM for methenyltetrahydrofolate (forward reaction, recombinant mutant R173E); Homo sapiens [Pawelek 2000]
- 0.028 mM for 10-formyltetrahydrofolate (reverse reaction, recombinant mutant S197R, substrate 10-formyltetrahydrofolate); Homo sapiens [Pawelek 2000]
- 0.028 mM for 5,10-methenyltetrahydrofolate (pH 7.6, 30°C, mutant enzyme R191E); Escherichia coli [Sah 2015]
- 0.031 mM for (6R,S)-methenyltetrahydrofolate; Photobacterium phosphoreum [Pawelek 1996]
- 0.031 mM for 10-formyltetrahydrofolate (reverse reaction, recombinant mutant R173E, substrate 10-formyltetrahydrofolate); Homo sapiens [Pawelek 2000]
- 0.038 mM for methenyltetrahydrofolate (forward reaction, recombinant mutant S197A); Homo sapiens [Pawelek 2000]
- 0.04 mM for 5,10-methenyltetrahydrofolate; Oryctolagus cuniculus, Pisum sativum [Suzuki 1973, Tabor 1959]
- 0.04 mM for 5,10-methenyltetrahydrofolate (pH 7.6, 30°C, mutant enzyme C58Y); Escherichia coli [Sah 2015]
- 0.043 mM for 10-formyltetrahydrofolate (reverse reaction, recombinant mutant S197A, substrate 10-formyltetrahydrofolate); Homo sapiens [Pawelek 2000]
- 0.05 mM for 5,10-methenyltetrahydrofolate (30°C, recombinant mutant R250A); Homo sapiens [Sundararajan 2002]
- 0.056 mM for 10-formyltetrahydrofolate; Photobacterium phosphoreum [Pawelek 1998]
- 0.06 mM for 5,10-methenyltetrahydrofolate (30°C, recombinant wild-type enzyme); Homo sapiens [Sundararajan 2002]
- 0.07 mM for 10-formyltetrahydrofolate; Sus scrofa, Aedes aegypti [Paukert 1980, Jaffe 1980]
- 0.071 mM for 5,10-methenyltetrahydrofolate (30°C, recombinant loop5G mutant); Homo sapiens [Sundararajan 2002]
- 0.072 mM for 5,10-methenyltetrahydrofolate (30°C, recombinant mutant Y240A); Homo sapiens [Sundararajan 2002]
- 0.074 mM for 5,10-methenyltetrahydrofolate; Sus scrofa [Tabor 1959]
- 0.075 mM for 5,10-methenyltetrahydrofolate; Oryctolagus cuniculus [Suzuki 1973]
- 0.077 mM for 5,10-methenyltetrahydrofolate (30°C, recombinant loop3G mutant); Homo sapiens [Sundararajan 2002]
- 0.08 mM for 5,10-methenyltetrahydrofolate; Methylorubrum extorquens [Pomper 1999]
- 0.09 mM for 5,10-methenyltetrahydrofolate; Aedes aegypti [Jaffe 1980]
- 0.1 mM for 10-formyltetrahydrofolate; Bos taurus [Jaffe 1980]
- 0.13 mM for 5,10-methenyltetrahydrofolate; Sus scrofa [Tan 1977]
- 0.14 mM for 5,10-methenyltetrahydrofolate (mutant K56R); Homo sapiens [Schmidt 2000]
- 0.157 mM for (6R,S)-5,10-methenyltetrahydrofolate (pH 7.6, temperature not specified in the publication); Clostridium perfringens [Aluri 2016]
- 0.19 mM for 5,10-methenyltetrahydrofolate; Clostridium formicaceticum [Ljungdahl 1986]
- 0.19 mM for 5,10-methenyltetrahydrofolate (pH 7.2, 35°C); Clostridium formicaceticum [Clark 1982b]
- 0.2 mM for 10-formyltetrahydrofolate; Pisum sativum [Suzuki 1973]
- 0.23 mM for methenyltetrahydrofolate (forward reaction, recombinant mutant S197R); Homo sapiens [Pawelek 2000]
- 0.25 mM for 5,10-methenyltetrahydrofolate; Ovis aries, Bos taurus [Paukert 1980, Jaffe 1980, Suzuki 1973]
- 0.32 mM for 5,10-methenyltetrahydrofolate (mutant S49Q); Homo sapiens [Schmidt 2000]
- 0.34 mM for 5,10-methenyltetrahydrofolate (wild-type DC301); Homo sapiens [Schmidt 2000]
- 0.47 mM for 10-formyltetrahydrofolate; Ovis aries [Jaffe 1980]
- 0.48 mM for 5,10-methenyltetrahydrofolate (mutant Y52F); Homo sapiens [Schmidt 2000]
- 0.52 mM for 5,10-methenyltetrahydrofolate (mutant S49A); Homo sapiens [Schmidt 2000]
- 0.56 mM for 5,10-methenyltetrahydrofolate (mutants C147A, T148A); Homo sapiens [Schmidt 2000]
- 1.22 mM for 5,10-methenyltetrahydrofolate (mutant Y52A); Homo sapiens [Schmidt 2000]
- 1.62 mM for 5,10-methenyltetrahydrofolate (mutant Y52F); Homo sapiens [Schmidt 2000]
- 2.36 mM for 5,10-methenyltetrahydrofolate (mutant C147Q); Homo sapiens [Schmidt 2000]

kcat:
- 0.01 s-1 for 5,10-methenyltetrahydrofolate (pH 7.6, 30°C, mutant enzyme D121A); Escherichia coli [Sah 2015]
- 0.025 s-1 for 5,10-methenyltetrahydrofolate (pH 7.6, 30°C, mutant enzyme G122D); Escherichia coli [Sah 2015]
- 107 s-1 for methenyltetrahydrofolate (forward reaction, recombinant mutant S197T); Homo sapiens [Pawelek 2000]
- 118 s-1 for methenyltetrahydrofolate (forward reaction, recombinant mutant S197A); Homo sapiens [Pawelek 2000]
- 123 s-1 for methenyltetrahydrofolate (forward reaction, recombinant mutant R173E); Homo sapiens [Pawelek 2000]
- 128 s-1 for methenyltetrahydrofolate (forward reaction, recombinant mutant R173A); Homo sapiens [Pawelek 2000]
- 134 s-1 for methenyltetrahydrofolate (forward reaction, recombinant wild-type enzyme); Homo sapiens [Pawelek 2000]
- 141 s-1 for methenyltetrahydrofolate (forward reaction, recombinant mutant R173K); Homo sapiens [Pawelek 2000]
- 177 s-1 for methenyltetrahydrofolate (forward reaction, recombinant mutant S197D); Homo sapiens [Pawelek 2000]
- 185 s-1 for methenyltetrahydrofolate (forward reaction, recombinant mutant S197R); Homo sapiens [Pawelek 2000]
- 4.75 s-1 for 5,10-methenyltetrahydrofolate (pH 7.6, 30°C, mutant enzyme C58Y); Escherichia coli [Sah 2015]
- 40.9 s-1 for 5,10-methenyltetrahydrofolate (pH 7.6, 30°C, wild-type enzyme); Escherichia coli [Sah 2015]
- 57.4 s-1 for 5,10-methenyltetrahydrofolate (pH 7.6, 30°C, mutant enzyme R191E); Escherichia coli [Sah 2015]

kcat/KM:
- 0.67 mM-1 s-1 for 5,10-methenyltetrahydrofolate (pH 7.6, 30°C, mutant enzyme D121A); Escherichia coli [Sah 2015]
- 118.75 mM-1 s-1 for 5,10-methenyltetrahydrofolate (pH 7.6, 30°C, mutant enzyme C58Y); Escherichia coli [Sah 2015]
- 1573.1 mM-1 s-1 for 5,10-methenyltetrahydrofolate (pH 7.6, 30°C, wild-type enzyme); Escherichia coli [Sah 2015]
- 2050 mM-1 s-1 for 5,10-methenyltetrahydrofolate (pH 7.6, 30°C, mutant enzyme R191E); Escherichia coli [Sah 2015]
- 5.55 mM-1 s-1 for 5,10-methenyltetrahydrofolate (pH 7.6, 30°C, mutant enzyme G122D); Escherichia coli [Sah 2015]

Specific activity:
- channeling efficiency of wild-type and mutant enzymes; Homo sapiens [Sundararajan 2002]
- the His-tag does not alter the activity and kinetics of the enzymes, determination of methylenetetrahydrofolate dehydrogenase (NADP+), EC 1.5.1.5, activity, determination of forward channeling in percent; Homo sapiens [Pawelek 2000]
- 0.0002 µmol/min/mg (cyclohydrolase activity, rat liver, formation of 5-formyltetrahydrofolate); Rattus norvegicus [Baggott 2003]
- 0.083 µmol/min/mg; Saccharomyces cerevisiae [Paukert 1980]
- 0.09 µmol/min/mg (source spleen); Oryctolagus cuniculus [Tabor 1959]
- 0.1 µmol/min/mg (source kidney); Ovis aries [Tabor 1959]
- 0.1 µmol/min/mg (source spleen); Cavia porcellus [Tabor 1959]
- 0.13 µmol/min/mg (source kidney); Bos taurus [Tabor 1959]
- 0.14 µmol/min/mg; Homo sapiens, Ovis aries [Tabor 1959]
- 0.16 µmol/min/mg (source spleen); Mus musculus [Tabor 1959]
- 0.18 µmol/min/mg (source liver); Rattus norvegicus [Tabor 1959]
- 0.22 µmol/min/mg (source liver); Sus scrofa [Tabor 1959]
- 0.23 µmol/min/mg; Rattus norvegicus [Tabor 1959]
- 0.23 µmol/min/mg (source spleen); Felis sp. [Tabor 1959]
- 0.25 µmol/min/mg (source kidney); Oryctolagus cuniculus [Tabor 1959]
- 0.27 µmol/min/mg (source liver); Felis sp. [Tabor 1959]
- 0.28 µmol/min/mg (0 day-old seedling); Pisum sativum [Suzuki 1973]
- 0.29 µmol/min/mg; Pseudomonas fluorescens [Tabor 1959]
- 0.35 µmol/min/mg (source kidney); Cavia porcellus [Tabor 1959]
- 0.36 µmol/min/mg (source kidney); Rattus norvegicus [Tabor 1959]
- 0.37 µmol/min/mg (9 day-old seedling); Pisum sativum [Suzuki 1973]
- 0.4 µmol/min/mg (source liver); Mus musculus [Tabor 1959]
- 0.41 µmol/min/mg (source kidney); Felis sp. [Tabor 1959]
- 0.42 µmol/min/mg (HCOOH/CO as growing substrate); [Butyribacterium] methylotrophicum [Kerby 1987]
- 0.434 µmol/min/mg; Ovis aries [Paukert 1980]
- 0.44 µmol/min/mg (3 day-old seedling); Pisum sativum [Suzuki 1973]
- 0.49 µmol/min/mg (growth conditions H2 + CO2); Moorella thermoautotrophica [Clark 1982a]
- 0.5 µmol/min/mg; Trifolium sp. [Suzuki 1973]
- 0.5 µmol/min/mg (5 day-old seedling); Pisum sativum [Suzuki 1973]
- 0.5 µmol/min/mg (source kidney); Mus musculus [Tabor 1959]
- 0.55 µmol/min/mg (7 day-old seedling); Pisum sativum [Suzuki 1973]
- 0.55 µmol/min/mg (CH3OH/CO as growing substrate); [Butyribacterium] methylotrophicum [Kerby 1987]
- 0.63 µmol/min/mg (growth conditions glucose + CO2); Moorella thermoautotrophica [Clark 1982a]
- 0.65 µmol/min/mg; Bos taurus [Tabor 1959]
- 0.72 µmol/min/mg (6 day-old sprout); Pisum sativum [Suzuki 1973]
- 0.82 µmol/min/mg (source liver); Oryctolagus cuniculus [Tabor 1959]
- 0.87 µmol/min/mg; Vigna mungo [Suzuki 1973]
- 0.94 µmol/min/mg (growth conditions methanol + CO2); Moorella thermoautotrophica [Clark 1982a]
- 1.04 µmol/min/mg; Lentinula edodes, Allium sp. [Suzuki 1973]
- 1.04 µmol/min/mg (source liver); Cavia porcellus [Tabor 1959]
- 1.16 µmol/min/mg (HCOOH as growing substrate); [Butyribacterium] methylotrophicum [Kerby 1987]
- 1.3 µmol/min/mg; Lactuca sativa [Suzuki 1973]
- 1.35 µmol/min/mg; Flammulina velutipes [Suzuki 1973]
- 1.6 µmol/min/mg (mutant K56R); Homo sapiens [Schmidt 2000]
- 1.9 µmol/min/mg; Brassica sp. [Suzuki 1973]
- 10.8 µmol/min/mg (forward reaction, recombinant mutant S197T, substrate 5,10-methenyltetrahydrofolate); Homo sapiens [Pawelek 2000]
- 10.8 µmol/min/mg (reverse reaction, recombinant mutant S197D, substrate 10-formyltetrahydrofolate, in presence of 2',5'-ADP); Homo sapiens [Pawelek 2000]
- 104 µmol/min/mg; Methylorubrum extorquens [Pomper 1999]
- 113 µmol/min/mg (recombinant mutant R250A, cyclohydrolase forward reaction); Homo sapiens [Sundararajan 2002]
- 1173 µmol/min/mg (forward reaction, recombinant mutant R173A, substrate 5,10-methenyltetrahydrofolate); Homo sapiens [Pawelek 2000]
- 12.5 µmol/min/mg; Pisum sativum [Kirk 1995]
- 12.8 µmol/min/mg (reverse reaction, recombinant mutant R173K, substrate 10-formyltetrahydrofolate, in presence of 2',5'-ADP); Homo sapiens [Pawelek 2000]
- 128 µmol/min/mg (mutantS49A); Homo sapiens [Schmidt 2000]
- 13.5 µmol/min/mg (forward reaction, recombinant mutant S197A, substrate 5,10-methenyltetrahydrofolate); Homo sapiens [Pawelek 2000]
- 133 µmol/min/mg (DC301, wild-type); Homo sapiens [Schmidt 2000]
- 146 µmol/min/mg (mutants C147A, T148A); Homo sapiens [Schmidt 2000]
- 15.9 µmol/min/mg (reverse reaction, recombinant mutant S197T, substrate 10-formyltetrahydrofolate, in presence of 2',5'-ADP); Homo sapiens [Pawelek 2000]
- 160 µmol/min/mg (mutant Y52F); Homo sapiens [Schmidt 2000]
- 161 µmol/min/mg (recombinant wild-type enzyme, cyclohydrolase forward reaction); Homo sapiens [Sundararajan 2002]
- 18 µmol/min/mg (mutant C147Q); Homo sapiens [Schmidt 2000]
- 2-3 µmol/min/mg (pH 8.0, 37°C, extract from Escherichia coli cells carrying the expression vector); Methanosarcina barkeri [Buchenau 2004]
- 2.1 µmol/min/mg; Petroselinum sp. [Suzuki 1973]
- 2.2 µmol/min/mg; Sus scrofa [Tabor 1959]
- 2.4 µmol/min/mg (source leaf); Spinacia oleracea [Suzuki 1973]
- 2.7 µmol/min/mg (source root); Spinacia oleracea [Suzuki 1973]
- 22.4 µmol/min/mg (reverse reaction, recombinant wild-type enzyme, substrate 10-formyltetrahydrofolate, in presence of 2',5'-ADP); Homo sapiens [Pawelek 2000]
- 22.8 µmol/min/mg (reverse reaction, recombinant mutant S197R, substrate 10-formyltetrahydrofolate, in presence of 2',5'-ADP); Homo sapiens [Pawelek 2000]
- 25 µmol/min/mg (mutant S49Q); Homo sapiens [Schmidt 2000]
- 3.4 µmol/min/mg (forward reaction, recombinant mutant S197R, substrate 5,10-methenyltetrahydrofolate); Homo sapiens [Pawelek 2000]
- 3.7 µmol/min/mg (source petiole); Spinacia oleracea [Suzuki 1973]
- 30.6 µmol/min/mg; Gallus gallus [Smith 1980]
- 31 µmol/min/mg; Escherichia coli [D'Ari 1991]
- 32.9 µmol/min/mg (purified enzyme); Pisum sativum [Suzuki 1973]
- 329 µmol/min/mg (forward reaction, recombinant mutant R173K, substrate 5,10-methenyltetrahydrofolate); Homo sapiens [Pawelek 2000]
- 39 µmol/min/mg (mutant Y52S); Homo sapiens [Schmidt 2000]
- 4.5 µmol/min/mg; Asparagus officinalis [Suzuki 1973]
- 44 µmol/min/mg; Homo sapiens [Pawelek 1998]
- 469 µmol/min/mg; Clostridium formicaceticum [Ljungdahl 1986, Clark 1982b]
- 47 µmol/min/mg (mutant Y52A); Homo sapiens [Schmidt 2000]
- 470 µmol/min/mg (purified enzyme, pH 7.2, 35°C); Clostridium formicaceticum [Ljungdahl 1986]
- 51 µmol/min/mg (recombinant loop3G mutant, cyclohydrolase forward reaction); Homo sapiens [Sundararajan 2002]
- 6.3 µmol/min/mg (cyclohydrolase activity is monitored by following the consumption of 5,10-methylenetetrahydrofolate yielding 10-formyltetrahydrofolate); Leishmania major [Murta 2009]
- 6.4 µmol/min/mg (reverse reaction, recombinant mutant S197A, substrate 10-formyltetrahydrofolate, in absence of 2',5'-ADP); Homo sapiens [Pawelek 2000]
- 6.7 µmol/min/mg (mutants C147Q, S49Q); Homo sapiens [Schmidt 2000]
- 61.6 µmol/min/mg (forward reaction, recombinant mutant S197D, substrate 5,10-methenyltetrahydrofolate); Homo sapiens [Pawelek 2000]
- 66 µmol/min/mg (pH 8.0, 37°C, purified enzyme, recombinant); Methanosarcina barkeri [Buchenau 2004]
- 66.7 µmol/min/mg (recombinant loop5G mutant, cyclohydrolase forward reaction); Homo sapiens [Sundararajan 2002]
- 7.2 µmol/min/mg (forward reaction, recombinant wild-type enzyme, substrate 5,10-methenyltetrahydrofolate); Homo sapiens [Pawelek 2000]
- 7.3 µmol/min/mg (reverse reaction, recombinant mutant S197R, substrate 10-formyltetrahydrofolate, in absence of 2',5'-ADP); Homo sapiens [Pawelek 2000]
- 7.6 µmol/min/mg (reverse reaction, recombinant mutant S197A, substrate 10-formyltetrahydrofolate, in presence of 2',5'-ADP); Homo sapiens [Pawelek 2000]
- 76.5 µmol/min/mg (recombinant mutant Y240A, cyclohydrolase forward reaction); Homo sapiens [Sundararajan 2002]
- 8 µmol/min/mg (reverse reaction, recombinant mutant R173A, substrate 10-formyltetrahydrofolate, in presence of 2',5'-ADP); Homo sapiens [Pawelek 2000]
- 9 µmol/min/mg (reverse reaction, recombinant mutant R173K, substrate 10-formyltetrahydrofolate, in absence of 2',5'-ADP); Homo sapiens [Pawelek 2000]
- 9.2 µmol/min/mg (reverse reaction, recombinant mutant R173E, substrate 10-formyltetrahydrofolate, in presence of 2',5'-ADP); Homo sapiens [Pawelek 2000]
- 9.2 µmol/min/mg (reverse reaction, recombinant mutant S197T, substrate 10-formyltetrahydrofolate, in absence of 2',5'-ADP); Homo sapiens [Pawelek 2000]
- 9.3 µmol/min/mg (reverse reaction, recombinant mutant S197D, substrate 10-formyltetrahydrofolate, in absence of 2',5'-ADP); Homo sapiens [Pawelek 2000]
- 9.6 µmol/min/mg (reverse reaction, recombinant wild-type enzyme, substrate 10-formyltetrahydrofolate, in absence of 2',5'-ADP); Homo sapiens [Pawelek 2000]
- 97.4 µmol/min/mg (recombinant enzyme); Photobacterium phosphoreum [Pawelek 1996]

Function:
- active site structure, overview; Leishmania major [Eadsforth 2012a]
- structure of the TaMTHFDC-NADP+ complex dimer, overview; Thermoplasma acidophilum [Lee 2011]
- metabolism (the enzyme is involved in folate pathway. It is involved in mitochondrial NADPH production); Homo sapiens [Shin 2017]
- metabolism (the enzyme plays a central role in folate homeostasis and serve as targets for antibacterials); Clostridium perfringens [Aluri 2016]
- metabolism (the mitochondrial methylenetetrahydrofolate dehydrogenase/cyclohydrolase(MTHFD2)-controlled cluster redirects metabolism to glycine synthesis to replenish purine nucleotides. Since endothelial cells secrete purines in response to oxPAPC, the MTHFD2-controlled response maintains endothelial ATP. Accordingly, MTHFD2-dependent glycine synthesis is a prerequisite for angiogenesis. It is proposed that endothelial cells undergo MTHFD2-mediated reprogramming toward serine-glycine and mitochondrial one-carbon metabolism to compensate for the loss of ATP in response to oxidized phospholipids during atherosclerosis); Homo sapiens [Hitzel 2018]
- metabolism (three enzyme activities in the protozoan Leishmania major, namely N5,N10-methylenetetrahydrofolate dehydrogenase/N5,N10-methenyltetrahydrofolate cyclohydrolase and N10-formyltetrahydrofolate ligase produce the essential intermediate N10-formyltetrahydrofolate, folate metabolism pathway, overview); Leishmania major [Eadsforth 2012a]

Expression:
- down-regulated (MTHFD2 expression is high during early development but decreases as birth approaches); Mus musculus [Pike 2010]
- up-regulated (upregulation and overexpression in cancer cells); Homo sapiens [Gustafsson 2017]

Localisation:
- DHCH1 is not localized in the mitochondrion or other vesicular compartments; Leishmania major [Vickers 2009]
- cytoplasm; Mus musculus, Homo sapiens, Rattus norvegicus, Saccharomyces cerevisiae, Columba sp. [D'Ari 1991, Tremblay 1992, Pawelek 1998, Christensen 2008]
- cytosol; Pisum sativum, Leishmania major, Saccharomyces cerevisiae [Kirk 1995, Murta 2009, Christensen 2008, Vickers 2009]
- mitochondrion; Pisum sativum, Mus musculus, Homo sapiens, Saccharomyces cerevisiae, Leishmania infantum [Suzuki 1973, D'Ari 1991, Christensen 2008, Pike 2010, Vickers 2009, Shin 2014, Shin 2017, Gustafsson 2017, Hitzel 2018]

Source tissue:
- the cytoplasmic MTHFD1 is ubiquitously expressed in all mammalian cells; Homo sapiens [Christensen 2008]
- the mitochondrial MTHFD2 is detected only in transformed cell lines and embryogenic tissues; Homo sapiens [Christensen 2008]
- adult; Mus musculus [Shin 2014]
- aorta; Homo sapiens [Hitzel 2018]
- ascites tumor cell; Homo sapiens [Christensen 2008]
- bulb; Allium sp. [Suzuki 1973]
- carcinoma cell (highly expressed in many cancer types); Homo sapiens [Shin 2017]
- carcinoma cell (upregulation and overexpression in cancer cells); Homo sapiens [Gustafsson 2017]
- cotyledon; Pisum sativum [Cossins 1993, Kirk 1995]
- embryo; Mus musculus [Pike 2010, Shin 2014]
- embryo (both Mthfd2 and Mthfd2l are expressed during embryogenesis but differ in timing of expression. Mthfd2l expression is low in early developmental stages but begins to increase at embryonic day 10.5 and remains elevated through birth while Mthfd2 is expressed more abundantly during early developmental stages and begins to taper off, with little or no expression observed in most adult tissues); Homo sapiens [Shin 2017]
- endothelial cell; Homo sapiens [Hitzel 2018]
- kidney; Cavia porcellus, Mus musculus, Rattus norvegicus, Sus scrofa, Bos taurus, Oryctolagus cuniculus, Ovis aries, Felis sp. [Tabor 1959]
- leaf; Spinacia oleracea, Pisum sativum, Lactuca sativa, Brassica sp., Trifolium sp., Petroselinum sp., Vicia faba, Triticum aestivum, Hordeum vulgare, Zea mays [Suzuki 1973, Kirk 1995]
- liver; Sus scrofa, Ovis aries, Gallus gallus, Bos taurus, Oryctolagus cuniculus, Cavia porcellus, Mus musculus, Rattus norvegicus, Felis sp., Columba sp. [Paukert 1980, Clark 1982b, Jaffe 1980, Tan 1979, Tan 1977, Suzuki 1973, Tabor 1959, D'Ari 1991, Tremblay 1992, Pelletier 1994, Baggott 2003]
- petiole; Spinacia oleracea [Suzuki 1973]
- root; Spinacia oleracea, Pisum sativum [Suzuki 1973]
- seedling; Pisum sativum [Suzuki 1973]
- spleen; Cavia porcellus, Mus musculus, Rattus norvegicus, Oryctolagus cuniculus, Felis sp. [Tabor 1959]
- sprout; Pisum sativum, Vigna mungo [Suzuki 1973]
- sprout (green); Asparagus officinalis [Suzuki 1973]

Variants:
- MTHFD1 G1958A polymorphism/genotype occurs in spontaneous cervical artery dissections, methyleneterahydrofolate reductase and plasma homocysteine levels are also important, overview; Homo sapiens [Konrad 2004]
- construction of loop3G and loop5G deletion mutants which show 68.3% and 58.6% reduced activity, respectively, compared to the wild-type; Homo sapiens [Sundararajan 2002]
- C58Y (kcat/Km for 5,10-methenyltetrahydrofolate is 13.2fold lower than wild-type value); Escherichia coli [Sah 2015]
- D121A (kcat/Km for 5,10-methenyltetrahydrofolate is 2348fold lower than wild-type value); Escherichia coli [Sah 2015]
- D125A (site-directed mutagenesis, inactive mutant); Homo sapiens [Sundararajan 2002]
- D125C (site-directed mutagenesis, inactive mutant); Homo sapiens [Sundararajan 2002]
- D125E (site-directed mutagenesis, 95% reduced activity in the forward reaction compared to the wild-type enzyme); Homo sapiens [Sundararajan 2002]
- D125M (site-directed mutagenesis, inactive mutant); Homo sapiens [Sundararajan 2002]
- D125N (site-directed mutagenesis, inactive mutant); Homo sapiens [Sundararajan 2002]
- D125Q (site-directed mutagenesis, inactive mutant); Homo sapiens [Sundararajan 2002]
- G122D (kcat/Km for 5,10-methenyltetrahydrofolate is 283fold lower than wild-type value); Escherichia coli [Sah 2015]
- K54S (very low activity with 5,10-methenyltetrahydrofolate); Escherichia coli [Sah 2015]
- K56Q/Q100K (site-directed mutagenesis shows that the double mutant has no cyclohydrolase activity but retains two-thirds of the normal dehydrogenase activity); Homo sapiens [Christensen 2008]
- K56Q/Q100K (site-directed mutagenesis, mutant shows no cyclohydrolase activity, but retains more than 2 thirds of wild-type dehydrogenase activity); Homo sapiens [Sundararajan 2002]
- Q100K (site-directed mutagenesis, inactive mutant); Homo sapiens [Sundararajan 2002]
- Q100M (site-directed mutagenesis, inactive mutant); Homo sapiens [Sundararajan 2002]
- Q100N (site-directed mutagenesis, inactive mutant); Homo sapiens [Sundararajan 2002]
- Q98K (very low activity with 5,10-methenyltetrahydrofolate); Escherichia coli [Sah 2015]
- R173A (site-directed mutagenesis, at least 500fold increased Km for NADP+ compared to the wild-type, 163fold increased activity in the forward and reduced activity in the reverse reaction of the cyclohydrolase, unaltered channeling efficiency); Homo sapiens [Pawelek 2000]
- R173E (site-directed mutagenesis, no dehydrogenase forward reaction activity, no forward channeling); Homo sapiens [Pawelek 2000]
- R173K (site-directed mutagenesis, at least 500fold increased Km for NADP+ compared to the wild-type, 46fold increased activity in the forward and reduced activity in the reverse reaction of the cyclohydrolase, unaltered channeling efficiency); Homo sapiens [Pawelek 2000]
- R191E (kcat/Km for 5,10-methenyltetrahydrofolate is 1.3fold higher than wild-type value); Escherichia coli [Sah 2015]
- R250A (site-directed mutagenesis, 29.7% reduced activity in forward and reduced activity in the reverse reaction compared to the wild-type enzyme); Homo sapiens [Sundararajan 2002]
- R653Q (geneotype analysis of 125 women, A1958A polymorphism, leading to amino acid exchange R653Q, in the MTHFD1 gene 1.64fold increases a mothers risk of having an unexplained second trimester pregnancy loss, overview); Homo sapiens [Parle-McDermott 2005]
- R653Q (mutant enzyme only affects the synthetase activity); Homo sapiens [Christensen 2009]
- S197A (site-directed mutagenesis, 20fold increased Km for NADP+ compared to the wild-type, reduced activity in the reverse reaction of the cyclohydrolase, no stimulation by 2',5'-ADP, unaltered channeling efficiency); Homo sapiens [Pawelek 2000]
- S197D (site-directed mutagenesis, 8.5fold increased activity in the forward reaction of the cyclohydrolase, unaltered channeling efficiency); Homo sapiens [Pawelek 2000]
- S197R (site-directed mutagenesis, 10fold increased Km for methenyltetrahydrofolate, reduced activity in the forward and reverse reaction of the cyclohydrolase, unaltered channeling efficiency); Homo sapiens [Pawelek 2000]
- S197T (site-directed mutagenesis, slightly increased activity in the forward reaction of the cyclohydrolase, unaltered channeling efficiency); Homo sapiens [Pawelek 2000]
- Y240A (site-directed mutagenesis, 52,5% reduced activity in forward and reduced activity in the reverse reaction compared to the wild-type enzyme); Homo sapiens [Sundararajan 2002]
- Y50S (very low activity with 5,10-methenyltetrahydrofolate); Escherichia coli [Sah 2015]

References:
[Paukert 1980] Paukert, J.L.; Rabinowitz, J.C. Formyl-methenyl-methylenetetrahydrofolate synthetase (combined): a multifunctional protein in eukaryotic folate metabolism (1980), Methods Enzymol., 66, 616-626.
[Cossins 1993] Cossins, E.A.; Kirk, C.D.; Imeson, H.C.; Zheng, L.l. Enzymes for synthesis of 10-formyltetrahydrofolate in plants. Characterization of a monofunctional 10-formyltetrahydrofolate synthetase and copurification of 5,10-methylenetetrahydrofolate dehydrogenase and 5,10-methenyltetrahydrofolate cyclohydrolase activities (1993), Adv. Exp. Med. Biol., 338, 707-710.
[Kerby 1987] Kerby, R.; Zeikus, J.G. Catabolic enzymes of the acetogen Butyribacterium methylotrophicum grown on single-carbon substrates (1987), J. Bacteriol., 169, 5605-5609.
[Ljungdahl 1986] Ljungdahl, L.G.; Clark, J.E. Purification of 5,10-methenyltetrahydrofolate cyclohydrolase from Clostridium formicoaceticum (1986), Methods Enzymol., 122, 385-391.
[Clark 1982a] Clark, J.E.; Ragsdale, S.W.; Ljungdahl, L.G.; Wiegel, J. Levels of enzymes involved in the synthesis of acetate from CO2 in Clostridium thermoautotrophicum (1982), J. Bacteriol., 151, 507-509.
[Clark 1982b] Clark, J.E.; Ljungdahl, L.G. Purification and properties of 5,10-methenyltetrahydrofolate cyclohydrolase from Clostridium formicoaceticum (1982), J. Biol. Chem., 257, 3833-3836.
[Jaffe 1980] Jaffe, J.J.; Chrin, L.R.; Smith, R.B. 5,10-Methenyltetrahydrofolate cyclohydrolase and 5-formyltetrahydrofolate cyclodehydrase in Aedes aegypti (1980), Comp. Biochem. Physiol. B, 66, 597-600.
[Tan 1979] Tan, L.U.L.; MacKenzie, R.E. Methylenetetrahydrofolate dehydrogenase-methenyltetrahydrofolate cyclohydrolase-formyltetrahydrofolate synthetase from porcine liver. Location of the activities in two domains of the multifunctional polypeptide (1979), Can. J. Biochem., 57, 806-812.
[Tan 1977] Tan, L.U.L.; Drury, E.J.; MacKenzie, R.E. Methylenetetrahydrofolate dehydrogenase-methenyltetrahydrofolate cyclohydrolase-formyltetrahydrofolate synthetase. A multifunctional protein from porcine liver (1977), J. Biol. Chem., 252, 1117-1122.
[Suzuki 1973] Suzuki, N.; Iwai, K. The occurrence and properties of methenyltetrahydrofolate cyclohydrolase in plants (1973), Plant Cell Physiol., 14, 319-327.
[Tabor 1959] Tabor, H.; Wyngarden, L. The enzymatic formation of formiminotetrahydrofolic acid, 5,10-methenyltetrahydrofolic acid, and 10-formyltetrahydrofolic acid in the metabolism of formiminoglutamic acid (1959), J. Biol. Chem., 234, 1830-1846.
[D'Ari 1991] D'Ari, L.; Rabinowitz, J.C. Purification, characterization, cloning, and amino acid sequence of the bifunctional enzyme 5,10-methylenetetrahydrofolate dehydrogenase/5,10-methenyltetrahydrofolate cyclohydrolase from Escherichia coli (1991), J. Biol. Chem., 266, 23953-23958.
[Tremblay 1992] Tremblay, G.B.; Mejia, N.R.; MacKenzie, R.E. The NADP-dependent methylenetetrahydrofolate dehydrogenase-methenyltetrahydrofolate cyclohydrolase-formyltetrahydrofolate synthetase is not expressed in Spodoptera frugiperda cells (1992), J. Biol. Chem., 267, 8281-8285.
[Pelletier 1994] Pelletier, J.N.; MacKenzie, R.E. Binding to the 2',5'-ADP subsite stimulates cyclohydrolase activity of human NADP+-dependent methylenetetrahydrofolate dehydrogenase/cyclohydrolase (1994), Biochemistry, 33, 1900-1906.
[Kirk 1995] Kirk, C.D.; Chen, L.; Imeson, H.C.; Cossins, E.A. A 5,10-methylenetetrahydrofolate dehydrogenase: 5,10-methenyltetrahydrofolate cyclohydrolase protein from Pisum sativum (1995), Phytochemistry, 39, 1309-1317.
[Pawelek 1996] Pawelek, P.D.; MacKenzie, R.E. Methylenetetrahydrofolate dehydrogenase-cyclohydrolase from Photobacterium phosphoreum shares properties with a mammalian mitochondrial homologue (1996), Biochim. Biophys. Acta, 1296, 47-54.
[Pomper 1999] Pomper, B.K.; Vorholt, J.A.; Chistoserdova, L.; Lidstrom, M.E.; Thauer, R.K. A methenyl tetrahydromethanopterin cyclohydrolase and a methenyl tetrahydrofolate cyclohydrolase in Methylobacterium extorquens AM1 (1999), Eur. J. Biochem., 261, 475-480.
[Schmidt 2000] Schmidt, A.; Wu, H.; MacKenzie, R.E.; Chen, V.J.; Bewly, J.R.; Ray, J.E.; Toth, J.E; Cygler, M. Structures of three inhibitor complexes provide insight into the reaction mechanism of the human methylenetetrahydrofolate dehydrogenase/cyclohydrolase (2000), Biochemistry, 39, 6325-6335.
[Pawelek 1998] Pawelek, P.D.; MacKenzie, R.E. Methenyltetrahydrofolate cyclohydrolase is rate limiting for the enzymatic conversion of 10-formyltetrahydrofolate to 5,10-methylenetetrahydrofolate in bifunctional dehydrogenase-cyclohydrolase enzymes (1998), Biochemistry, 37, 1109-1115.
[Smith 1980] Smith, G.K.; Mueller, W.T.; Wasserman, G.F.; Taylor, W.D.; Benkovic, S.J. Characterization of the enzyme complex involving the folate-requiring enzymes of de novo purine biosynthesis (1980), Biochemistry, 19, 4313-4321.
[Baggott 2003] Baggott, J.E.; MacKenzie, R.E. 5,10-methenyltetrahydrofolate cyclohydrolase, rat liver and chemically catalysed formation of 5-formyltetrahydrofolate (2003), Biochem. J., 374, 773-778.
[Pawelek 2000] Pawelek, P.D.; Allaire, M.; Cygler, M.; MacKenzie, R.E. Channeling efficiency in the bifunctional methylenetetrahydrofolate dehydrogenase/cyclohydrolase domain: the effects of site-directed mutagenesis of NADP binding residues (2000), Biochim. Biophys. Acta, 1479, 59-68.
[Sundararajan 2002] Sundararajan, S.; MacKenzie, R.E. Residues involved in the mechanism of the bifunctional methylenetetrahydrofolate dehydrogenase-cyclohydrolase: The roles of glutamine 100 and aspartate 125 (2002), J. Biol. Chem., 277, 18703-18709.
[Konrad 2004] Konrad, C.; Mueller, G.A.; Langer, C.; Kuhlenbaeumer, G.; Berger, K.; Nabavi, D.G.; Dziewas, R.; Stoegbauer, F.; Ringelstein, E.B.; Junker, R. Plasma homocysteine, MTHFR C677T, CBS 844ins68bp, and MTHFD1 G1958A polymorphisms in spontaneous cervical artery dissections (2004), J. Neurol., 251, 1242-1248.
[Parle-McDermott 2005] Parle-McDermott, A.; Pangilinan, F.; Mills, J.L.; Signore, C.C.; Molloy, A.M.; Cotter, A.; Conley, M.; Cox, C.; Kirke, P.N.; Scott, J.M.; Brody, L.C. A polymorphism in the MTHFD1 gene increases a mothers risk of having an unexplained second trimester pregnancy loss (2005), Mol. Hum. Reprod., 11, 477-480.
[Christensen 2009] Christensen, K.E.; Rohlicek, C.V.; Andelfinger, G.U.; Michaud, J.; Bigras, J.L.; Richter, A.; Mackenzie, R.E.; Rozen, R. The MTHFD1 p.Arg653Gln variant alters enzyme function and increases risk for congenital heart defects (2009), Hum. Mutat., 30, 212-220.
[Murta 2009] Murta, S.M.; Vickers, T.J.; Scott, D.A.; Beverley, S.M. Methylene tetrahydrofolate dehydrogenase/cyclohydrolase and the synthesis of 10-CHO-THF are essential in Leishmania major (2009), Mol. Microbiol., 71, 1386-1401.
[Christensen 2008] Christensen, K.E.; Mackenzie, R.E. Mitochondrial methylenetetrahydrofolate dehydrogenase, methenyltetrahydrofolate cyclohydrolase, and formyltetrahydrofolate synthetases (2008), Vitam. Horm., 79, 393-410.
[Pike 2010] Pike, S.T.; Rajendra, R.; Artzt, K.; Appling, D.R. Mitochondrial C1-tetrahydrofolate synthase (MTHFD1L) supports the flow of mitochondrial one-carbon units into the methyl cycle in embryos (2010), J. Biol. Chem., 285, 4612-4620.
[Vickers 2009] Vickers, T.; Murta, S.; Mandell, M.; Beverley, S. The enzymes of the 10-formyl-tetrahydrofolate synthetic pathway are found exclusively in the cytosol of the trypanosomatid parasite Leishmania major (2009), Mol. Biochem. Parasitol., 166, 142-152.
[Lee 2011] Lee, W.H.; Sung, M.W.; Kim, J.H.; Kim, Y.K.; Han, A.; Hwang, K.Y. Crystal structure of bifunctional 5,10-methylenetetrahydrofolate dehydrogenase/cyclohydrolase from Thermoplasma acidophilum (2011), Biochem. Biophys. Res. Commun., 406, 459-463.
[Eadsforth 2012a] Eadsforth, T.C.; Cameron, S.; Hunter, W.N. The crystal structure of Leishmania major N5,N10-methylenetetrahydrofolate dehydrogenase/cyclohydrolase and assessment of a potential drug target (2012), Mol. Biochem. Parasitol., 181, 178-185.
[Buchenau 2004] Buchenau, B.; Thauer, R.K. Tetrahydrofolate-specific enzymes in Methanosarcina barkeri and growth dependence of this methanogenic archaeon on folic acid or p-aminobenzoic acid (2004), Arch. Microbiol., 182, 313-325.
[Shin 2014] Shin, M.; Bryant, J.D.; Momb, J.; Appling, D.R. Mitochondrial MTHFD2L is a dual redox cofactor-specific methylenetetrahydrofolate dehydrogenase/methenyltetrahydrofolate cyclohydrolase expressed in both adult and embryonic tissues (2014), J. Biol. Chem., 289, 15507-15517.
[Eadsforth 2012b] Eadsforth, T.C.; Gardiner, M.; Maluf, F.V.; McElroy, S.; James, D.; Frearson, J.; Gray, D.; Hunter, W.N. Assessment of Pseudomonas aeruginosa N5,N10-methylenetetrahydrofolate dehydrogenase-cyclohydrolase as a potential antibacterial drug target (2012), PLoS ONE, 7, e35973.
[Aluri 2016] Aluri, S.; Sah, S.; Miryala, S.; Varshney, U. Physiological role of FolD (methylenetetrahydrofolate dehydrogenase), FchA (methenyltetrahydrofolate cyclohydrolase) and Fhs (formyltetrahydrofolate synthetase) from Clostridium perfringens in a heterologous model of Escherichia coli (2016), Microbiology, 162, 145-155 .
[Sah 2015] Sah, S.; Varshney, U. Impact of mutating the key residues of a bifunctional 5,10-methylenetetrahydrofolate dehydrogenase-cyclohydrolase from Escherichia coli on its activities (2015), Biochemistry, 54, 3504-3513 .
[Shin 2017] Shin, M.; Momb, J.; Appling, D.R. Human mitochondrial MTHFD2 is a dual redox cofactor-specific methylenetetrahydrofolate dehydrogenase/methenyltetrahydrofolate cyclohydrolase (2017), Cancer Metab., 5, 11 .
[Gustafsson 2017] Gustafsson, R.; Jemth, A.S.; Gustafsson, N.M.; Faernegardh, K.; Loseva, O.; Wiita, E.; Bonagas, N.; Dahllund, L.; Llona-Minguez, S.; Haeggblad, M.; Henriksson, M.; Andersson, Y.; Homan, E.; Helleday, T.; Stenmark, P. Crystal structure of the emerging cancer target MTHFD2 in complex with a substrate-based inhibitor (2017), Cancer Res., 77, 937-948 .
[Hitzel 2018] Hitzel, J.; Lee, E.; Zhang, Y.; Bibli, S.I.; Li, X.; Zukunft, S.; Pflueger, B.; Hu, J.; Schuermann, C.; Vasconez, A.E.; Oo, J.A.; Kratzer, A.; Kumar, S.; Rezende, F.; Josipovic, I.; Thomas, D.; Giral, H.; Schreiber, Y.; Geisslinger, G.; Fork, C.; Yang, X.; Sigala, F.; Romanoski, C.E.; Kroll, J.; Jo, H.; Lan, L.a.n.d. Oxidized phospholipids regulate amino acid metabolism through MTHFD2 to facilitate nucleotide release in endothelial cells (2018), Nat. Commun., 9, 2292 .